Relations of Homo sapiens MIR1253 in Comparative Toxicogenomics Database, through Pathway Commons

MIR1253 is affected by benzo[a]pyrene [PMID 27901495].